irak3 (ZFIN:ZDB-GENE-060503-710)
Organism: Danio rerio
Type: Gene Ontology causal activity model

Annotated activities:
- irak3 acts causally upstream of or within embryonic hemopoiesis [PMID 16089502]